Pathway figure: Circadian clock genes
Paper: Targeting the Canonical WNT/β-Catenin Pathway in Cancer Treatment Using Non-Steroidal Anti-Inflammatory Drugs. Alexandre Vallée, et al. Cells. 2019 Jul;8(7):726. PMC6679009, F3

Caption: Circadian clock genes. The clock consists of a stimulatory circle, with the Bmal1/Clock heterodimer activating the transcription of Per and Cry genes, and an inhibitory feedback circle with the Per/Cry heterodimer translocating to the nucleus and repressing the transcription of the Clock and Bmal1 genes. An additional circle involves the RORs and RevErbs factors with a positive feedback by ROR and a negative feedback by RevErbs.
